Shifts in metabolism and inter-species interactions after the inclusion of viral auxiliary metabolic genes
Metabolic Modeling Elucidates the Transactions in the Rumen Microbiome and the Shifts Upon Virome Interactions. Mohammad Mazharul Islam, et al. Front Microbiol. 2019;10:2412. PMC6909001, F5

Shifts in metabolism and inter-species interactions after the inclusion of viral auxiliary metabolic genes. Inside the circles for each organism, increase in pathway fluxes are shown in thicker green lines and decrease in pathway fluxes are shown in purple lines. Decreased metabolic transactions are shown in thinner dashed lines.
